ESF1 (ESF1, nucleolar pre-rRNA processing protein, homolog (S. cerevisiae))
Signalling relations curated in SPIKE. Organism: Homo sapiens.

Interacts with: ADAM19 (Y2H) [PMID 12463424]